Text mining of the figure suggests these Homo sapiens genes: RPS6, KPNB1, VIM, PXN, HSPB1, CAV2, CTSD, TNC

Caption: Ingenuity pathway analysis (IPA) network analysis of the modified proteins in response to BK 48 h stimulation relative to control in RASMC. The top toxicity (Tox) functions linked to the altered proteins are oxidative stress, mitochondrial dysfunction, increased damage of mitochondria, NRF2 mediated stress response, and glutathione depletion. Red indicates an upregulated protein, green indicates a down-regulated protein, orange indicates an activated protein, and blue indicates an inhibited protein. The color intensity represents the level of expression.
Paper: Vascular Cells Proteome Associated with Bradykinin and Leptin Inflammation and Oxidative Stress Signals. Moustafa Al Hariri, et al. Antioxidants (Basel). 2020 Dec;9(12):1251. PMC7764689, F3
Pathway figure: Ingenuity pathway analysis (IPA) network analysis of the modified proteins in response to BK 48 h stimulation relative to control in RASMC
